Signalling family: CD96 signalling
Organism: Homo sapiens
Source: CellChatDB v2

Ligand -> receptor pairs (+ joins subunits):
1. CD96 -> NECTIN1 (cell-cell contact; PMID 17971293)
2. CD96 -> PVR (cell-cell contact; PMID 15034010)

Ligand-side genes: CD96 (T-cell surface protein tactile)
Receptor genes: NECTIN1 (Nectin-1); PVR (Poliovirus receptor)